CAPG: pathway-derived functional interactions
Reactome functional interaction network. Organism: Homo sapiens.

- CAPG is acted on by [catalysis] CASP3.